MNXR198754: matriptase

Reaction: a peptide containing lysine or arginine (MNXM1563039) + H2O (WATER) = a peptide with lysine or arginine at the C-terminal (MNXM1563041) + N-terminal L-alpha-amino-acid residue (MNXM729029)
Mass and charge balanced.
Compounds:
- a peptide containing lysine or arginine (MNXM1563039; metacycM:Peptide-containing-Lysine-or-Arginines), C9H12N3O3*5, charge 0, SMILES [*]CCC[C@H](NC(=O)[C@H]([*])N[*])C(=O)N[C@@H]([*])C([*])=O
- H2O (WATER; mnx:WATER), H2O, charge 0, SMILES [H]O[H]
- a peptide with lysine or arginine at the C-terminal (MNXM1563041; metacycM:Peptide-with-C-terminal-Lysine-or-Arginine), C7H10N2O3*3, charge -1, SMILES [*]CCC[C@H](NC(=O)[C@H]([*])N[*])C(=O)[O-]
- N-terminal L-alpha-amino-acid residue (MNXM729029; chebi:78597), C2H4NO*2, charge 1, SMILES [*]C(=O)[C@H]([*])[NH3+]
EC numbers: 3.4.21.109 (matriptase)

The same reaction in each source database:
- MetaCyc 3.4.21.109-RXN: a peptide containing lysine or arginine + H2O => a peptide with lysine or arginine at the C-terminal + a peptide
